One subsystem of Szappanos2011_GeneticInteractionNetwork_YeastMetabolism (BioModels MODEL1107190000), a genome-scale metabolic model of Saccharomyces cerevisiae: 9 reactions and 11 genes.

1. L alanine transaminase, EC 2.6.1.2
   2 Oxoglutarate + L Alanine <=> L Glutamate + Pyruvate  (cytosol)
   Genes: ALT2

2. aspartate transaminase, EC 2.6.1.1
   2 Oxoglutarate + L Aspartate <=> L Glutamate + Oxaloacetate  (cytosol)
   Genes: AAT2

3. L alanine transaminase mitochondrial, EC 2.6.1.2
   2 Oxoglutarate + L Alanine <=> L Glutamate + Pyruvate  (mitochondria)
   Genes: ALT1

4. aspartate transaminase, EC 2.6.1.1
   2 Oxoglutarate + L Aspartate <=> L Glutamate + Oxaloacetate  (mitochondria)
   Genes: AAT1

5. asparagine synthase glutamine hydrolysing, EC 6.3.5.4
   L Aspartate + ATP + L Glutamine + H2O => AMP + L Asparagine + L Glutamate + H + Diphosphate  (cytosol)
   Genes: YML096W or ASN2 or ASN1

6. aspartate kinase irreversible, EC 2.7.2.4
   L Aspartate + ATP => 4 Phospho L aspartate + ADP  (cytosol)
   Genes: HOM3

7. aspartate semialdehyde dehydrogenase irreversible, EC 1.2.1.11
   4 Phospho L aspartate + H + Nicotinamide adenine dinucleotide phosphate reduced => L Aspartate 4 semialdehyde + Nicotinamide adenine dinucleotide phosphate + Phosphate  (cytosol)
   Genes: HOM2

8. aspartate transaminase peroxisomal, EC 2.6.1.1
   2 Oxoglutarate + L Aspartate <=> L Glutamate + Oxaloacetate  (peroxisome)
   Genes: AAT2

9. homocysteine S methyltransferase, EC 2.1.1.10
   S Adenosyl L methionine + L Homocysteine => S Adenosyl L homocysteine + H + L Methionine  (cytosol)
   Genes: SAM4 or MHT1

Genes: ALT2, ALT1, HOM2, YML096W, ASN2, ASN1, HOM3, AAT2, AAT1, SAM4, MHT1

Subsystem: Alanine and Aspartate Metabolism